Ortholog: pectin lyase
KEGG ortholog K01732
EC: 4.2.2.10

## Functional classification
- KEGG Orthology (KO) > Not Included in Pathway or Brite > Unclassified: metabolism > Enzymes with EC numbers
- Enzymes > 4. Lyases > 4.2  Carbon-oxygen lyases > 4.2.2  Acting on polysaccharides > 4.2.2.10  pectin lyase

## Genes in model organisms
- Bacillus subtilis subsp. subtilis 168: pelB

## Cross-references
- COG: COG3866
- GO: 0047490

## References
- Bauer S et al. Development and application of a suite of polysaccharide-degrading enzymes for analyzing plant cell walls. Proc Natl Acad Sci U S A 103:11417-22 (2006) PMID:16844780
